Schematic representation of a hypothetical pathway in neurodegeneration involving stress signaling to and from the Golgi
Alteration of Golgi Structure by Stress: A Link to Neurodegeneration?. Eduardo A. Alvarez-Miranda, et al. Front Neurosci. 2015;9:435. PMC4641911, F3

Schematic representation of a hypothetical pathway in neurodegeneration involving stress signaling to and from the Golgi. (A) Under homeostatic conditions, CDK5 is mainly kept in the nucleus in a manner dependent on p27. (B) Upon induction of stress, CDK5 accumulates in the cytosol, which is an event that promotes neurodegeneration. At the same time CDK5 signals to fragment the Golgi and activate LMTK2 at this organelle. LMTK2 then in turn signals from the Golgi to inhibit PP1, an event that also promotes neurodegeneration. (C) Schematic of the hypothetical connections between stress, Golgi alteration, and neurodegeneration, drawn in analogy to the schematic in Figure .

Candidate Homo sapiens genes, from OCR of the figure and alias matching: CDK5, CDKN1B, LMTK2
